# Nicotinurate
KEGG compound C05380
Also called: Nicotinuric acid; Nicotinylglycine

## Properties
* Formula: C8H8N2O3
* Exact mass: 180.0535
* Mol weight: 180.16

## Reactions
* Nicotinate + Glycine + ATP <=> Nicotinurate + AMP + Diphosphate (R01723)

## Pathways
* Nicotinate and nicotinamide metabolism (map00760)

## Cross-references
* CAS: 583-08-4
* PubChem: 7754
* ChEBI: 7563
* J-GLOBAL: J11.524J
